Organism: Bacillus subtilis 168
Source: SubtiWiki

Genes in order:
1. spoIIIJ
2. jag (BSU_41030): YidC1-associated protein

Operon: spoIIIJ to jag operon
